Pathway: L-leucine biosynthesis
Organism: Streptococcus thermophilus (strain CNRZ 1066)

Class: Amino-acid biosynthesis

Sub-pathway: L-leucine from 3-methyl-2-oxobutanoate
Step 2 of 4: 3-isopropylmalate dehydratase large subunit, gene leuC (str1201), UniProt Q5LZF4, EC 4.2.1.33
  (2R,3S)-3-isopropylmalate = (2S)-2-isopropylmalate [RHEA:32287]
  Cofactors: [4Fe-4S] cluster
  Evidence for the pathway: by sequence model
Step 2 of 4: 3-isopropylmalate dehydratase small subunit, gene leuD (str1200), UniProt Q5LZF5, EC 4.2.1.33
  (2R,3S)-3-isopropylmalate = (2S)-2-isopropylmalate [RHEA:32287]
  Function: Catalyzes the isomerization between 2-isopropylmalate and 3-isopropylmalate, via the formation of 2-isopropylmaleate.
  Evidence for the pathway: by sequence model
Step 3 of 4: 3-isopropylmalate dehydrogenase, gene leuB (str1202), UniProt Q5LZF3, EC 1.1.1.85
  (2R,3S)-3-isopropylmalate + NAD(+) = 4-methyl-2-oxopentanoate + CO2 + NADH [RHEA:32271]
  Cofactors: Mg(2+), Mn(2+)
  Location: Cytoplasm
  Evidence for the pathway: by sequence model
